Target: NOPCHAP1
Organism: Homo sapiens
Identifier: Q8N5I9
Protein name: NOP protein chaperone 1

Regulation collected from pathway and interaction resources:
- E2F4 (Transcription factor E2F4) regulates transcription of NOPCHAP1 [HTRIdb; PMID 17531812]

Intercellular roles and location: intracellular